CISH (cytokine inducible SH2-containing protein)
Signalling relations curated in SPIKE. Organism: Homo sapiens.

Member of: SOCS (family)
Downstream: CISH inhibits (-) STAT. Extracted automatically from Kegg XML filespath:hsa04630
Interacts with: EPOR (Y2H) [PMID 17145710]; ERBB2 [PMID 16273093]; EGFR [PMID 16273093]; CSF2RB [PMID 7796808]; SMAD2 (Y2H) [PMID 15231748]; PRKCQ [PMID 10727460]; IL2RB (IP) [PMID 10514520, 16189514]